Canx (MGI:MGI:88261)
Organism: Mus musculus
Type: Gene Ontology causal activity model

Annotated activities:
- Canx has protein binding; input Sgip1 [physical interaction: PMID 21747946]
- Canx has protein binding; input Chrng [physical interaction: PMID 8798466]
- Canx has protein binding; input Chrnd [physical interaction: PMID 8798466]
- Canx has protein binding; input Retreg1 [physical interaction: PMID 34338405]
- Canx has protein binding; input Retreg3 [physical interaction: PMID 34338405]
- Canx has protein binding; input Chrnb1 [physical interaction: PMID 8798466]
Other statements:
- Canx (located in endoplasmic reticulum (part of chondrocyte)) [direct assay: PMID 21606205]
- Canx (located in endoplasmic reticulum membrane) [sequence orthology: GO_REF:0000008]
- Canx (located in endoplasmic reticulum) [sequence orthology: PMID 21190736]
- Canx (located in membrane) [direct assay: PMID 12927782]
- Canx (located in membrane) [direct assay: PMID 22375059]
- Canx (located in mitochondria-associated endoplasmic reticulum membrane contact site) [sequence orthology: GO_REF:0000008]
- Canx (located in nuclear membrane) [direct assay: PMID 28811369]